Operon: yghG
Species: Escherichia coli K-12 MG1655
Database: RegulonDB 14.5
Location: 3113067-3113477, reverse strand
Promoter sequences: the transcription start is the capital letter

Genes in order:
1. yghG (b2971): outer membrane pilotin

Transcription units:
- yghG; activated by Nac. Weak evidence.
